Nitrites
Drosophila melanogaster, Comparative Toxicogenomics Database, MeSH D009573

Effects on cell and tissue processes:
- [[Volatile Organic Compounds results in increased abundance of 1-octen-3-ol] which results in increased detection of oxidative stress] which results in increased abundance of Nitrites, in Body Regions (PMID 32890927)
- [mancozeb results in increased nitric oxide metabolic process] which results in decreased abundance of Nitrites, in Tissues (PMID 30116484)
